Proposed model for the interaction between miR-30a-5p, CD73, and TNFR2 and inhibition of the AKT/ERK pathway to induce G0/G1 phase arrest
The distinct role of CD73 in the progression of pancreatic cancer. Liangjing Zhou, et al. J Mol Med (Berl). 2019;97(6):803-815. PMC6525710, F7

Proposed model for the interaction between miR-30a-5p, CD73, and TNFR2 and inhibition of the AKT/ERK pathway to induce G0/G1 phase arrest. Knockdown of CD73 inhibits TNFR2 expression, thus leading to inhibition of AKT/ERK signaling pathway. miR-30a-5p directly targets the CD73 3′-UTR and negatively regulates CD73 and downstream pathways

Possible Homo sapiens genes, matched automatically to the figure's text: AKT2, NT5E, AKT1, MAPK1, MAP2K1, MAP2K2, MAPK3, TNFRSF1B, TNF, AKT3
